Reaction class: C1b-C4a:S2a+*-*+O4a:C2b-C2b
KEGG reaction class RC02012 (atom-type changes at the reaction centre, the different atoms and the matched atoms)

Substrate-product pairs:
- 2-trans,6-trans-Farnesal / Farnesylcysteine
- Prenyl-L-cysteine / Prenal

Reactions:
- Prenyl-L-cysteine + Oxygen + H2O <=> Prenal + L-Cysteine + Hydrogen peroxide (R07360)
- Farnesylcysteine + Oxygen + H2O <=> 2-trans,6-trans-Farnesal + L-Cysteine + Hydrogen peroxide (R09562)

Pathways:
- Terpenoid backbone biosynthesis (rn00900)
- Biosynthesis of secondary metabolites (rn01110)

Orthologs:
- prenylcysteine oxidase / farnesylcysteine lyase [EC:1.8.3.5 1.8.3.6] (K05906)
